Relations of Homo sapiens CBS in PhosphoSitePlus, through Pathway Commons

CBS has its phosphorylation controlled by PRKG1 [PMID 26368121, 27509878].